RPS5: innate immunity interactions
Curated in InnateDB. Organism: Homo sapiens.

ADRB2 interacts with RPS5 (physical association). coimmunoprecipitation, epithelial cell, embryonic kidney cell line, PMID 23798571; affinity chromatography technology, PMID 23798571